IL-6 signaling pathway
Bos taurus pathway, WikiPathways WP976
This pathway was inferred from Homo sapiens pathway WP364 with a 98.0% conversion rate.
Classified as: interleukin-6 signaling pathway; Interleukin mediated signaling pathway

IL-6 is a pleiotropic cytokine with important role in immune regulation, hematopoiesis, inflammation and oncogenesis. IL-6-type cytokines exert their action via the signal transducer gp130 that associates with IL6R in a cooperative manner to form a hexameric signal transducing complex, capable of activating the down stream mediators of this signaling pathway. This mechanism of signal transduction is shared by other members of the IL-6 type cytokines like IL-11, leukaemia inhibitory factor, oncostatin M, ciliary neurotrophic factor and cardiotrophin-1 that use gp130 as a common subunit of the signal transducing complex. IL-6 stimulation leads to the activation of JAK/STAT pathway. Both STAT1 and STAT3 are phosphorylated and are able to form homo- and heterodimers after activation leading to their nuclear localization and subsequent regulation of transcription of respective target genes. SHP-2 is one of the ubiquitous tyrosine phosphatases and IL-6 stimulation leads to the SHP2-dependent activation of MAPKs, it also links the Grb2-SOS complex and Gab1 to gp130. Phosphorylated Gab1 acts as an adapter and is involved in the indirect association of SHP-2 and PI-3 kinase. Downstream activation of Vav1, Rac-1 and MAP2K4 is necessary for the IL-6-mediated STAT3 phosphorylation and transactivation to accomplish its effects. STAT3 is also phosphorylated by PKCD and it causes inhibition of STAT3 DNA binding and transcriptional activity. PTPN11 and SOCS3 exert inhibitory function and thus lead to down regulation of the signaling cascade.

Please access this pathway at NetSlim database.

If you use this pathway, please cite following paper:
Kandasamy, K., Mohan, S. S., Raju, R., Keerthikumar, S., Kumar, G. S. S., Venugopal, A. K., Telikicherla, D., Navarro, J. D., Mathivanan, S., Pecquet, C., Gollapudi, S. K., Tattikota, S. G., Mohan, S., Padhukasahasram, H., Subbannayya, Y., Goel, R., Jacob, H. K. C., Zhong, J., Sekhar, R., Nanjappa, V., Balakrishnan, L., Subbaiah, R., Ramachandra, Y. L., Rahiman, B. A., Prasad, T. S. K., Lin, J., Houtman, J. C. D., Desiderio, S., Renauld, J., Constantinescu, S. N., Ohara, O., Hirano, T., Kubo, M., Singh, S., Khatri, P., Draghici, S., Bader, G. D., Sander, C., Leonard, W. J. and Pandey, A. (2010). NetPath: A public resource of curated signal transduction pathways.  Genome Biology . 11:R3.

Steps of the pathway (the order is not curated; it follows the arrows of the diagram):
1. SOCS3 inhibits JAK1
2. JAK1 leads to PTPN11
3. PTPN11 leads to GAB1 {P} (IL-6 stimulates the tyrosine phosphorylation of Gab1. Gab1 further forms a complex with SHP-2 and the p85 subunit of PI3 kinase in HepG2 cells.)
4. GAB1 {P} leads to PIK3R1
5. SHC1 leads to GRB2
6. GRB2 leads to PTPN11
7. GRB2 leads to VAV1 {P}
8. GRB2 leads to SOS1 {P}
9. GRB2 leads to GAB1 {P}
10. VAV1 {P} leads to RAC1 {GTP} (IL-6 stimulates the interaction of VAV1 with RAC1 in HepG2 cells.)
11. RAC1 {GTP} leads to MAP2K4 {P} (dashed line)
12. MAP2K4 {P} leads to PRKCD {P} (dashed line; IL-6 receptor stimulation induces the phosphorylation of MKK4 which mediates the phosphorylation of PKC delta in HepG2 cells.)
13. PRKCD {P} leads to STAT3 {P}
14. STAT3 {P} leads to STAT3 (IL-6 stimulation induces the phosphorylation of STAT3 at Ser 705 and subsequently its homodimerization in COS-7 cells and murine Ba/F3 cells.)
15. STAT3 leads to STAT3 (dashed line)
16. SOS1 {P} leads to MAP2K1 {P} (dashed line)
17. STAT1 {P} leads to STAT1 (IL-6 stimulation induces the phosphorylation and activation of STAT1 and STAT3 and its subsequent heterodimerisation in murine Ba/F3 cells)
18. STAT1 leads to STAT3
19. STAT1 leads to STAT1 (dashed line)
20. MAP2K2 {P} leads to MAPK1 {P} (dashed line)
21. PIK3R2 leads to AKT1 {P} (dashed line)
22. AKT1 {P} leads to BAD (dashed line)
23. AKT1 {P} leads to GSK3B (dashed line)
24. AKT1 {P} leads to RPS6KB1 (dashed line; IL-6 receptor stimulation induced the phosphorylation of p70S6K at Ser411, Thr421/Ser424, and Thr389 residues in AF-10 cells.)
25. MAP3K7 leads to STAT3
26. MAP3K7 leads to MAP3K7 (dashed line)
27. MAP3K7 leads to NLK
28. NLK leads to STAT3
29. STAT1 leads to STAT3 (dashed line)
30. STAT3 leads to NR2F6
31. HDAC1 leads to STAT3
32. JAK2 leads to (IL6, IL6R, IL6ST)
33. JAK2 leads to PTPN11
34. STAT1 leads to STAT regulated gene; expression (PRDM1, IRF1, BCL2L1, VIP, A2M, CRP, JUNB, TIMP1, IL6ST) (dashed line)

Gene products (44): MAP2K1, IL6, STAT3, GRB2, MAPK3, STAT1, SOS1, MAP2K2, MAP2K4, PRKCD, GAB1, MAPK1, RPS6KB1, HCK, AKT1, PIK3R1, RAC1, GSK3B, SHC1, IL6R, VAV1, IL6ST, JAK1, PIK3R2, JAK2, SOCS3, BAD, TYK2, PTPN11, PRDM1, MAP3K7, IRF1, BCL2L1, CREBBP, VIP, A2M, CRP, JUNB, HDAC1, TIMP1, NLK, NCOA1, NR2F6, AGT

Diagram labels: IL-6 Signaling Pathway; LEGEND; Protein; mRNA; Enzyme Complex; Protein - protein dissociation; Leads to through unknown mechanism; Negative regulation of gene expression; Auto catalysis; Demethylation; Palmitoylation; Proteolytic cleavage; Induced catalysis; Induced activation; Small molecule; Molecule; Translocation; Plasma membrane; Cytoplasm; Extracellular; Endosome; Endoplasmic reticulum; Golgi apparatus; Mitochondrion; Nucleus
Notes on components:
- GAB1 {P}: IL-6 stimulates the tyrosine phosphorylation of Gab1. Gab1 further forms a complex with SHP-2 and the p85 subunit of PI3 kinase in HepG2 cells.
References:
- Kandasamy K et al. (2010) NetPath: a public resource of curated signal transduction pathways. Genome Biol. PMID 20067622